MNXR170810: reaction in the MetaNetX namespace

Reaction: NADP(+) + a 3beta-hydroxy-Delta(5)-steroid = a 3-oxo-Delta(5)-steroid + NADPH
Not balanced or not checked.
Compounds:
- NADP(+) (MNXM5; chebi:58349), C21H25N7O17P3, charge -3, SMILES NC(=O)C1=CC=C[N+]([C@@H]2O[C@H](COP(=O)([O-])OP(=O)([O-])OC[C@H]3O[C@@H](N4C=NC5=C4N=CN=C5N)[C@H](OP(=O)([O-])[O-])[C@@H]3O)[C@@H](O)[C@H]2O)=C1
- a 3beta-hydroxy-Delta(5)-steroid (MNXM740485; chebi:1722), C19H29O*, charge 0, SMILES [*]C1CCC2C3CC=C4C[C@@H](O)CCC4(C)C3CCC12C
- a 3-oxo-Delta(5)-steroid (MNXM734926; chebi:47907), C19H27O*, charge 0, SMILES [*]C1CCC2C3CC=C4CC(=O)CCC4(C)C3CCC12C
- NADPH (MNXM738702; chebi:57783), C21H26N7O17P3, charge -4, SMILES NC(=O)C1=CN([C@@H]2O[C@H](COP(=O)([O-])OP(=O)([O-])OC[C@H]3O[C@@H](N4C=NC5=C4N=CN=C5N)[C@H](OP(=O)([O-])[O-])[C@@H]3O)[C@@H](O)[C@H]2O)C=CC1

The same reaction in each source database:
- Rhea 56880: a 3beta-hydroxy-Delta(5)-steroid + NADP(+) = a 3-oxo-Delta(5)-steroid + NADPH + H(+)
